Gene network associated with ‘cell death and survival, DNA replication, recombination, and repair' in sPIF-treated EVT
Preimplantation factor is an anti-apoptotic effector in human trophoblasts involving p53 signaling pathway. Hadia Moindjie, et al. Cell Death Dis. 2016 Dec;7(12):e2504. PMC5261002, F2

The gene network associated with ‘cell death and survival, DNA replication, recombination, and repair' in sPIF-treated EVT. Green shapes present downregulated genes and red shapes present upregulated genes. Predicted relationships are indicated on the figure

Candidate Homo sapiens genes, from OCR of the figure and alias matching: IFNG, CECR2, BAX, INHBA, BCL2, GRN, NODAL, IL6, ATG7, PLCD3, PLCD1, PAXIP1, TNFSF14
Candidate Mus musculus genes, from OCR of the figure and alias matching: Ifng, Cecr2, Bax, Inhba, Bcl2, Grn, Nodal, Il6, Atg7, Plcd3, Plcd1, Paxip1, Tnfsf14
